Pathway: L-leucine biosynthesis
Organism: Rhodopseudomonas palustris (strain BisB5)

Class: Amino-acid biosynthesis

Sub-pathway: L-leucine from 3-methyl-2-oxobutanoate
Step 1 of 4: 2-isopropylmalate synthase, gene leuA (RPD_2112), UniProt Q138Z2, EC 2.3.3.13
  3-methyl-2-oxobutanoate + acetyl-CoA + H2O = (2S)-2-isopropylmalate + CoA + H(+) [RHEA:21524]
  Cofactors: Mn(2+)
  Location: Cytoplasm
  Evidence for the pathway: by sequence model
Step 2 of 4: 3-isopropylmalate dehydratase large subunit, gene leuC (RPD_0504), UniProt Q13DU7, EC 4.2.1.33
  (2R,3S)-3-isopropylmalate = (2S)-2-isopropylmalate [RHEA:32287]
  Cofactors: [4Fe-4S] cluster
  Function: Catalyzes the isomerization between 2-isopropylmalate and 3-isopropylmalate, via the formation of 2-isopropylmaleate.
  Evidence for the pathway: by sequence model
Step 2 of 4: 3-isopropylmalate dehydratase small subunit, gene leuD (RPD_0498), UniProt Q13DV3, EC 4.2.1.33
  (2R,3S)-3-isopropylmalate = (2S)-2-isopropylmalate [RHEA:32287]
  Function: Catalyzes the isomerization between 2-isopropylmalate and 3-isopropylmalate, via the formation of 2-isopropylmaleate.
  Evidence for the pathway: by sequence model
